Itgb2l (MGI:MGI:1277979)
Organism: Mus musculus
Type: Gene Ontology causal activity model

Other statements:
- Itgb2l (located in secretory granule) [PMID 14662885]